Type: synthetic organic

Targets:
Fatty acid amide hydrolase [FAAH] (inhibitor, inhibition, selective; pIC50 8.1; human; PMID 21505060)
Fatty acid amide hydrolase [FAAH] (inhibitor, inhibition; pIC50 8.0-9.0; human; PMID 21666860, 28596366)

Ligand: PF-04457845